SUMO pathway: emerging mechanisms that shape specificity, conjugation and recognition
The SUMO pathway: emerging mechanisms that shape specificity, conjugation and recognition. Jaclyn R. Gareau, et al. Nat Rev Mol Cell Biol. ;11(12):861-871. PMC3079294, F1

Small ubiquitin-related modifier (SUMO) undergoes processing by ubiquitin-like protein-specific proteases (Ulps) and sentrin-specific proteases (SENPs) to its mature form (step 1), revealing a carboxy-terminal Gly-Gly motif. SUMO is then adenylated by the SUMO-activating enzyme subunit 1 (SAE1)-ubiquitin-like activating enzyme subunit 2 (UBA2) E1 complex in an ATP·Mg2+-dependent reaction and transferred to the catalytic Cys of the UBA2 subunit (step 2). Following activation, SUMO is transferred to the catalytic Cys of the E2 conjugating enzyme, ubiquitin-like conjugating enzyme 9 (UBC9) (step 3). It can then catalyze conjugation to a substrate in an E3 ligase-independent manner through recognition of SUMO consensus motifs (ΨKXE) that contain a Lys acceptor residue (step 4). In addition, SUMO ligases can facilitate SUMO transfer through distinct mechanisms. The E3 ligase may coordinate the E2~SUMO thioester in an optimal conformation for catalysis without directly contacting the substrate, as is the case for Ran-binding protein 2 (RanBP2) (step 5). The Siz and PIAS (protein inhibitor of activated STAT) E3 ligases contact the E2 and SUMO through their SP-RING and Siz/PIAS carboxy-terminal domain (SP-CTD) domains, respectively (step 6). In both steps 5 and 6, substrate specificity is derived from the E2 enzyme. The Siz/PIAS family proteins also contain a PINIT domain that can contact the substrate, as is the case for the substrate proliferating cell nuclear antigen (PCNA), (step 7). Substrate specificity imparted by E3-substrate interactions are thought to be particularly important for directing conjugation to non-consensus Lys residues. Substrates modified by SUMO can contact SUMO-binding proteins through their SUMO-interacting motifs (SIMs) (step 8). Deconjugation is performed by Ulp and SENP proteases and free SUMO may be recycled for another round of conjugation (step 9).
